Reactions of EC class 2.3.3 outside named pathways (BKMS-react)

1. lauroyl-CoA + H2O + oxaloacetate = (2S,3S)-2-hydroxytridecane-1,2,3-tricarboxylate + CoA
   enzyme: decylcitrate synthase (EC 2.3.3.2)
   note: natural substrates
   ids: KEGG R03735; MetaCyc DECYLCITRATE-SYNTHASE-RXN; BRENDA BR44124
2. an omega-(methylsulfanyl)-2-oxoalkanoate + acetyl-CoA + H2O = a 2-[omega-(methylsulfanyl)alkyl]malate + CoA
   enzyme: methylthioalkylmalate synthase (EC 2.3.3.17)
   note: natural substrates, generic
   ids: MetaCyc RXN-18197; BRENDA BR51889
3. dodecanoyl-CoA + H2O + 2-oxoglutarate = (3S,4S)-3-hydroxytetradecane-1,3,4-tricarboxylate + CoA
   enzyme: decylhomocitrate synthase (EC 2.3.3.4)
   note: natural substrates
   ids: KEGG R03859; BRENDA BR44126
4. acetyl-CoA + H2O + 3-phosphonopyruvate = (R)-2-(phosphonomethyl)malate + CoA
   enzyme: 2-phosphonomethylmalate synthase (EC 2.3.3.19)
   note: natural substrates
   ids: BRENDA BR52057
5. 2-Oxo acid + Acetyl-CoA + H2O <=> 2-Alkylmalic acid + CoA
   enzyme:  (EC 2.3.3)
   note: a part of chain-elongation cycle (see R08792)   general reaction (see R08619, R08623, R08627, R08631, R08640 and R08644); natural substrates
   ids: KEGG R08680
6. tetrahydrosarcinapterin + acetyl-CoA + H2O + oxidized ferredoxin [iron-sulfur] cluster = 5-methyl-tetrahydrosarcinapterin + CO2 + coenzyme A + reduced ferredoxin [iron-sulfur] cluster + H+
   enzyme:  (EC 2.3.3.M4)
   note: natural substrates, generic, protein
   ids: MetaCyc CDHMSARC-RXN
7. lauroyl-CoA + 2-oxoglutarate + H2O = H+ + 3-hydroxytetradecane-1,3,4-tricarboxylate + coenzyme A
   enzyme: decylhomocitrate synthase (EC 2.3.3.4)
   note: natural substrates
   ids: MetaCyc DECYLHOMOCITRATE-SYNTHASE-RXN
8. propanoyl-CoA + H2O + glyoxylate = (2R,3S)-3-methylmalate + coenzyme A + H+
   enzyme:  (EC 2.3.3)
   note: natural substrates
   ids: MetaCyc RXN-18333
9. myristoyl-CoA + H2O = (2R)-2-dodecyl-3-oxohexadecanoate + coenzyme A + H+
   enzyme: acyl-CoA:acyl-CoA alkyltransferase (EC 2.3.3.20)
   note: natural substrates
   ids: MetaCyc RXN-18551
10. lauroyl-CoA + H2O = (2R)-2-decyl-3-oxotetradecanoate + coenzyme A + H+
   enzyme: acyl-CoA:acyl-CoA alkyltransferase (EC 2.3.3.20)
   note: natural substrates
   ids: MetaCyc RXN-18566
11. decanoyl-CoA + H2O = (2R)-2-octyl-3-oxododecanoate + coenzyme A + H+
   enzyme: acyl-CoA:acyl-CoA alkyltransferase (EC 2.3.3.20)
   note: natural substrates
   ids: MetaCyc RXN-18567
12. octanoyl-CoA + H2O = (2R)-2-hexyl-3-oxodecanoate + coenzyme A + H+
   enzyme: acyl-CoA:acyl-CoA alkyltransferase (EC 2.3.3.20)
   note: natural substrates
   ids: MetaCyc RXN-18568
13. glycolyl-CoA + H2O + oxaloacetate = 1,2-dihydroxypropane-1,2,3-tricarboxylate + coenzyme A + H+
   enzyme: citrate synthase (unknown stereospecificity) (EC 2.3.3.16)
   note: natural substrates
   ids: MetaCyc RXN-21228
14. acetyl-CoA + [Co(I) corrinoid Fe-S protein] + H2O + oxidized ferredoxin [iron-sulfur] cluster = CO2 + [methyl-Co(III) corrinoid Fe-S protein] + coenzyme A + reduced ferredoxin [iron-sulfur] cluster + H+
   enzyme:  (EC 2.3.3.M5)
   note: natural substrates, generic, protein
   ids: MetaCyc RXN-22569
15. acetyl-CoA + pyruvate + H2O = CoA + (2S)-2-hydroxy-2-methylbutanedioate
   enzyme: (R)-citramalate synthase (EC 2.3.3.21)
   note: natural substrates
   ids: BRENDA BS398713
16. acetyl-CoA + H2O + oxaloacetate = (R)-citrate + CoA
   enzyme: citrate (Re)-synthase (EC 2.3.3.3)
   note: natural substrates
   ids: BRENDA BS434586